Subunit: EIF4EBP1
Organism: Homo sapiens

Complexes listed under this subunit:
1. EIF4E2 x2, EIF4EBP1 x2 [PDB; PDB:5nvn, PDB:2jgb, PDB:2jgc]